MIBiG BGC0000858: ectoine

Organism: Methylobacter marinus (NCBI taxon 34058)
Biosynthetic class: other
Locus: EU523734.1
Annotation: completeness unknown, quality questionable.

Compounds
ectoine: C6H10N2O2, 142.0742 Da; SMILES CC1=NCC[C@H](N1)C(=O)O; database ids pubchem:126041

Genes, in cluster order
ectA (ACB30326.1; 159 aa, + strand): L-2,4-diaminobutyric acid acetyltransferase
ectB (ACB30327.1; 425 aa, + strand): L-2,4-diaminobutyric acid aminotransferase. predicted role: biosynthetic, additional; domain order Aminotran_3
ectC (ACB30328.1; 135 aa, + strand): ectoine synthase. predicted role: biosynthetic; domains ectoine_synt
ssf (ACB30329.1; 457 aa, + strand): transporter solute:sodium symporter (SSS) family protein

References: doi:10.1007/s00792-011-0396-x